SynGO synapse annotation of Vamp4
Organism: Rattus norvegicus
Type: Gene Ontology causal activity model
Rationale: Activity-dependent bulk endocytosis (ADBE) is the dominant SV endocytosis mode under intense neuronal activity. The authors investigated whether directed sorting of SV cargo occurs at the plasma membrane during ADBE, since this will ultimately impact on the molecular composition of SVs generated via this endocytosis mode. They examined the retrieval of different SV cargo molecules during intense stimulation using a series of genetically encoded pH-sensitive reporters in neuronal cultures, and they found that only one was preferentially trafficked via ADBE-VAMP4. Author showed two important results: 1) VAMP4 is not simply represented as an ADBE cargo, actually authors showed by using biochemical fractionation experiments, that endogenous VAMP4 was selectively enriched on bulk endosomes. 2) VAMP4 is essential for ADBE to proceed. Authors determined this by using validated shRNA oligonucleotides against VAMP4. When 40Hz/10s stimulation was applied, VAMP4 knockdown abolished TMR-dextran uptake, an inhibition fully rescued by expression of wild-type VAMP4- pHluorin (Figures 7B and C). Therefore, in addition to being the first identified ADBE cargo molecule, VAMP4 is essential for this key endocytosis mode. VAMP4 Location: Figure 7A --> Representative images show nerve terminals labeled with VAMP4 antibodies after immunogold detection and silver enhancement. Almost all silver particles were localized to endosomal structures after 40 Hz stimulation (indicated by arrows).. Experimental description: Rat: Primary cultures of cerebellar neurons were prepared from the cerebella of 7-day-old Sprague Dawley rat pups of both sexes (Anggono et al., 2006). Mouse: Dissociated primary hippocampal neuronal cultures were prepared from E17.5 C56BL/6J mouse embryos of both sexes. Cerebellar neurons were transfected between 5 and 7 days in culture, whereas hippocampal neurons were transfected between 6 and 8 days in culture with Lipofectamine 2000 (Gordon et al., 2011). 7/4/2017 PIm - The over-expresssion of VAMP4 used in figure 7 is used as specificity control for the shRNA-mediated KD. Therefore, the species of this VAMP4 protein is not relevant and the annotation against rat VAMP4 is approved.
Gene products: Vamp4

Annotated activities:
1. activity of Vamp4 [RNAi, cell fractionation, cell-based assay, electron microscopy, genetically encoded fluorescent electrophysiology assay, immunodetection assay, knockout, qualitative western immunoblotting, wide-field fluorescence microscopy: PMID 26607000]
   part of: synaptic vesicle to endosome fusion (occurs in hippocampal formation) [PMID 26607000]

2. activity of Vamp4 [RNAi, cell fractionation, cell-based assay, electron microscopy, genetically encoded fluorescent electrophysiology assay, immunodetection assay, knockout, qualitative western immunoblotting, wide-field fluorescence microscopy: PMID 26607000]
   part of: synaptic vesicle to endosome fusion (occurs in cerebellum) [PMID 26607000]